Pathway figure: MAPK and PI3K signaling pathways
Paper: Targeted and Off-Target (Bystander and Abscopal) Effects of Radiation Therapy: Redox Mechanisms and Risk/Benefit Analysis. Jean-Pierre Pouget, et al. Antioxid Redox Signal. 2018 Nov 20;29(15):1447-1487. PMC6199630, F12
Automatic matches of the figure's words to Homo sapiens gene names (unchecked): IGF1R, ERBB2, ERBB3, SRC, IRS1, RHO, CDC42, PTEN, PDK1, MTOR, AKT2, GSK3B, MEF2C

Caption: The MAPK and PI3K signaling pathways. The four major MAPK signaling pathways (ERK1/2, ERK5, JNK1/2, and p38) regulate cell survival (ERK1/2 and ERK5) and apoptosis (JNK1/2 and p38) via the expression of transcription factors. The PI3K signaling pathway is involved in cell growth via AKT1/2 proteins. Death (Fas/CD95, TNF-R, DR3-5) and growth (HER family and IGF-1 receptors) receptors are located in lipid rafts and can be activated during coalescence of ceramide-enriched raft platform. They facilitate the cross talk between death or growth signaling from the membrane environment and intracellular signaling cascades. FAK and PYK-2 serve as scaffold proteins to facilitate the functional integration of focal adhesion proteins, such as paxillin, involved in Ca2+ homeostasis and can phosphorylate PI3K. ERK, extracellular signal-related kinase; FAK, focal adhesion kinase; IGF-1, insulin-like growth factor 1; JNK, c-JUN N-terminal kinase; PTEN, prime time entertainment network. To see this illustration in color, the reader is referred to the web version of this article at www.liebertpub.com/ars
